Caption: Expression heatmaps for genes of the TCA and methylcitrate cycles projected onto a metabolic pathway map. The position of heatmaps indicates the putative function of the indicated genes. Each heatmap column represents the log-transformed gene expression for the indicated substrate (C2 = acetate, C3 = propionate, C4 = butyrate, C5 = valerate, C6 = hexanoate) compared to fructose (fruc) as a control. All log-transformed relative expression values are plotted on a linear gradient from −7.2 to 7.2 as indicated in the legend on the right of the figure. Cofactors and coenzymes in each pathway are not shown. All data are the average of biological triplicates
Paper: Insights into genetic determinants of volatile fatty acid catabolism in Cupriavidus necator H16. Eric C. Holmes, et al. Appl Environ Microbiol. 2025 Jul;91(7). PMC12285253, F2
Pathway figure: Expression heatmaps for genes of the TCA and methylcitrate cycles projected onto a metabolic pathway map
